betalamic acid biosynthesis

Source: MetaCyc pathway diagram

Processes:
1. (6R)-L-erythro-5,6,7,8-tetrahydrobiopterin + O2 + tyr => L-dopa + (6R)-4a-hydroxy-tetrahydrobiopterin
   catalysed by: TH (needs or is activated by Fe2+, (6R)-tetrahydrobiopterin, (6R)-tetrahydrobiopterin, Fe2+) (inhibited by Zn2+, Co2+, Ni2+, α-methyl-tyrosine, a catecholamine); tyrosine 3-monooxygenase (needs or is activated by Mn2+, Fe2+) (inhibited by tropolone, Zn2+, Cu2+)
2. L-dopa + O2 => 4,5-seco-dopa + H+
   catalysed by: YgiD; 4,5-DOPA dioxygenase extradiol; 4,5-DOPA-dioxygenase
3. 4,5-seco-dopa => H2O + H+ + betalamate

Identifier: PWY-5394
